Automatic matches of the figure's words to Homo sapiens gene names (unchecked): PHGDH, PSAT1, PSPH, SHMT1, SHMT2, TYMS, DHFR

Caption: Serine metabolism pathway. Freely available and retrieved from: https://www.wikipathways.org/instance/WP4688 (accessed on 24 December 2024)
Paper: Metabolic Reprogramming at the Edge of Redox: Connections Between Metabolic Reprogramming and Cancer Redox State. José J. Serrano, et al. Int J Mol Sci. 2025 Jan;26(2). PMC11765076, F4
Pathway figure: Serine metabolism pathway
